Pathway figure: Alternative pathway of NLRP3 inflammasome activation
Paper: The Emerging Role of Inflammasomes as Central Mediators in Inflammatory Bladder Pathology. Brian M. Inouye, et al. Curr Urol. 2018 Feb;11(2):57-72. PMC5836190, F5
Candidate Homo sapiens genes, from OCR of the figure and alias matching: RIPK1, FADD, NLRP3

Caption: Alternative pathway of NLRP3 inflammasome activation. The alternative pathway is the third mechanism of NLRP3 inflammasome activation. Similar to the canonical pathway's priming step, LPS binds to TLR4 that leads to upregulation of NLRP3 and pro-IL-1β through the NF-κB pathway. However, instead of the K+ efflux, NLRP3 inflammasome activation relies on toll/interleukin-1 receptor-domain-containing adapter-inducing interferon-β, receptor-interacting protein kinase 1, Fas-associated protein with death domain, and caspase-8 that are upregulated by the TLR4 signaling.
